Equation: 2-O-(alpha-D-glucopyranosyl)-sn-glycerol 3-phosphate + H2O = 2-O-(alpha-D-glucopyranosyl)glycerol + phosphate
Left side:
- 2-O-(alpha-D-glucopyranosyl)-sn-glycerol 3-phosphate [2-O-(α-D-glucosyl)-sn-glycerol 3-phosphate(2−)]: CHEBI:87089; formula C9H17O11P, charge -2; SMILES O=P([O-])([O-])OC[C@@H](CO)O[C@H]1O[C@H](CO)[C@@H](O)[C@H](O)[C@H]1O
- H2O [water]: CHEBI:15377; formula H2O, charge 0; SMILES O
Right side:
- 2-O-(alpha-D-glucopyranosyl)glycerol [2-O-(α-D-glucopyranosyl)glycerol]: CHEBI:82766; formula C9H18O8, charge 0; SMILES OCC(CO)O[C@H]1O[C@H](CO)[C@@H](O)[C@H](O)[C@H]1O
- phosphate [hydrogenphosphate]: CHEBI:43474; formula HO4P, charge -2; SMILES O=P([O-])([O-])O
Reaction SMILES (left to right): O=P([O-])([O-])OC[C@@H](CO)O[C@H]1O[C@H](CO)[C@@H](O)[C@H](O)[C@H]1O.[H]O[H]>>OCC(CO)O[C@H]1O[C@H](CO)[C@@H](O)[C@H](O)[C@H]1O.O=P([O-])([O-])O
Status: approved, chemically balanced.

Enzymes curated in Swiss-Prot (1 proteins, 1 organisms):
- Synechocystis sp. (strain ATCC 27184 / PCC 6803 / Kazusa): stpA (Q55034; experimental; PMID:9045835)

Literature: PMID:9045835, PMID:8772170

Enzyme classification: EC 3.1.3.69, glucosylglycerol 3-phosphatase
Gene Ontology function: GO:0050530 glucosylglycerol 3-phosphatase activity
Cross-references: MetaCyc 3.1.3.69-RXN; KEGG R05791
Rhea entry RHEA:22652.
